Reaction: UDP + a 3-O-[beta-D-GlcA-(1->3)-beta-D-GalNAc-(1->4)-beta-D-GlcA-(1->3)-beta-D-Gal-(1->3)-beta-D-Gal-(1->4)-beta-D-Xyl]-L-seryl-[protein] + H(+) = UDP-alpha-D-glucuronate + a 3-O-[beta-D-GalNAc-(1->4)-beta-D-GlcA-(1->3)-beta-D-Gal-(1->3)-beta-D-Gal-(1->4)-beta-D-Xyl]-L-seryl-[protein]
Mass and charge balanced.

The same reaction in each source database:
- MetaCyc: UDP-alpha-D-glucuronate + a 3-O-[beta-D-GalNAc-(1->4)-beta-D-GlcA-(1->3)-beta-D-Gal-(1->3)-beta-D-Gal-(1->4)-beta-D-Xyl]-L-seryl-[protein] => a 3-O-[beta-D-GlcA-(1->3)-beta-D-GalNAc-(1->4)-beta-D-GlcA-(1->3)-beta-D-Gal-(1->3)-beta-D-Gal-(1->4)-beta-D-Xyl]-L-seryl-[protein] + UDP + H+

Names: N-acetylgalactosaminyl-proteoglycan 3-beta-glucuronosyltransferase
EC numbers: 2.4.1.226 (N-acetylgalactosaminyl-proteoglycan 3-beta-glucuronosyltransferase)
Source identifiers: MetaCyc RXN-16324
MetaNetX MNXR120018
